Organism: Homo sapiens

Regulation collected from pathway and interaction resources:
- Binding partners, no direction known: GOPC [HINT, IntAct; PMID 33961781, 25416956]; LNX1 [HuRI, IntAct; PMID 25416956, 29892012, 32296183]; SDCBP [HuRI, IntAct; PMID 25416956, 32296183]; [this gene product] [HPRD, HuRI, IntAct; PMID 11591653, 21516116, 25416956, 27107012, 32296183]; TBC1D7 [HuRI, IntAct; PMID 25416956, 31515488, 32296183]; TXN2 [HuRI, IntAct; PMID 25416956, 32296183]

Intercellular roles and location: intracellular

Target: SSNA1
Identifier: O43805
Protein name: Microtubule nucleation factor SSNA1